Organism: Geobacter sulfurreducens PCA
Source: CollecTF

Activated targets (2):
- GSU0941: site TGCTGAAATATTGGGCA at NC_002939.5:1011299-1011315, Beta-gal reporter assay, DNAse footprinting, EMSA, Site directed mutagenesis, PMID 20660485; site TGATTGAAAAAGCGGCA at NC_002939.5:1011322-1011338, Beta-gal reporter assay, DNAse footprinting, EMSA, Site directed mutagenesis, PMID 20660485
- GSU1305: site TGCCGATAAATCAGGCA at NC_002939.5:1431628-1431644, Beta-gal reporter assay, DNAse footprinting, EMSA, Site directed mutagenesis, PMID 20660485; site TGCCCACCTCAACATCA at NC_002939.5:1431609-1431625, Beta-gal reporter assay, DNAse footprinting, EMSA, Site directed mutagenesis, PMID 20660485; site TGCACAGTTTTGGTGCA at NC_002939.5:1431587-1431603, Beta-gal reporter assay, DNAse footprinting, EMSA, Site directed mutagenesis, PMID 20660485; site TGCATAAAATGCAGGCA at NC_002939.5:1431565-1431581, Beta-gal reporter assay, DNAse footprinting, EMSA, Site directed mutagenesis, PMID 20660485

Regulon: GnfM regulon
Regulator gene: Q74EF9
